Complex: Eukaryotic translation initiation factor 4F, EIF4A1 and EIF4G3 variant
Organism: Mus musculus
Complex Portal accession: CPX-5865
Also called: eIF4F; Eukarytoic initiation factor eIF4F
Assembly: Heterotrimer

Eukaryotic translation initiation factor 4F (eIF4F) consists of three subunits, eIF4A, eIF4E, and eIF4G. Cap-dependent translation initiation commences with the binding of the cap structure (m7GTP) found at the 5 prime end of mRNA to eIF4E subunit. The eIF4F complex then loads mRNAs onto the 40S ribosomal subunit together with eIF3. Subunit eIF4A is an ATP-dependent RNA helicase involved in cap recognition and is required for mRNA binding to ribosome. eIF4G subunit serves as a scaffold for eIF4A and eIF4E subunits.

Properties: eIF4F complex assembly is partly coordinated by mTORC1 (CPX-4473).

Gene Ontology: eukaryotic translation initiation factor 4F complex (GO:0016281); translation initiation factor activity (GO:0003743); translational initiation (GO:0006413)

Components:
- Eif4a1 (Eukaryotic initiation factor 4A-I, UniProt P60843), 1 copy
- Eif4e (Eukaryotic translation initiation factor 4E, UniProt P63073), 1 copy
- Eif4g3 (Eukaryotic translation initiation factor 4 gamma 3, UniProt Q80XI3), 1 copy

EC: 3.6.4.13
Evidence: biological system reconstruction evidence based on inference from background scientific knowledge used in manual assertion (ECO:0005547)
References: PMID 19239892, PMID 29169064